Corrins in the acetyl‐CoA pathway
Evidence for corrin biosynthesis in the last universal common ancestor. Luca D. Modjewski, et al. FEBS J. 2024 Dec 21;292(4). PMC7617358, F1

The role of corrins in the acetyl‐CoA pathway. (A) The acetyl‐CoA pathway, redrawn from references [49, 54]. Methyl synthesis: pterin‐dependent methyl synthesis in the acetyl‐CoA pathway of bacteria and archaea from H2 and CO2 [49]. ACS, acetyl‐CoA synthase [53]; CODH, carbon monoxide dehydrogenase [55]; CoFeS, corrinoid iron–sulphur protein [52]; PFOR, pyruvate:ferredoxin oxidoreductase [54]. The methyl group is highlighted in red, the corrinoid cobalt atom in blue, the proximal nickel atom of the ACS active site [53] in green and enzyme names or steps are given in sepia letters. (B) Corrinoid‐dependent methyl transfer from a pterin cofactor to the active site metal cluster (A‐cluster) of acetyl‐CoA synthase (ACS) (PDB ID: 7ZKJ [56]) in the acetyl‐CoA pathway of acetogens and methanogens. The corrinoid iron–sulphur protein CoFeS catalyzes the methyl‐transfer reaction, in some cases aided by a separate methyltransferase (MeTr) [52, 57]. H4F and H4MPT: tetrahydrofolate and tetrahydromethanopterin, respectively. R1 = –H in H4F and –CH3 in H4MPT.For the chemical structure of R2,in H4F and H4MPT, , see[58]. Methylcobalamin is shown in the base‐off configuration [59], with –R3 replacing the nucleotide loop. Methyl groups derived from S‐adenosylmethionine (SAM) are shown in blue. Fe atoms are shown in orange, S atoms in yellow and Ni atoms in green. Lower left: Examples of two cobamide lower ligands (–R3 in A); 5‐hydroxybenzimidazole (HBI) is found in the cobinamides of some methanogens [39], while 5,6‐dimethylbenzimidazole (DMB, the lower ligand base of cobalamin) is found in some bacteria [52]. (C) Native metals catalyze formate, acetate and pyruvate synthesis from H2 and CO2 over Ni0, Fe0, Co0, Ni3Fe and other alloys [60, 61, 62, 63, 64], identifying a nonenzymatic, geochemical precursor of corrin‐dependent methyl transfer shown in panels A and B. More is known about the enzymatic reaction mechanisms [53] than about the metal‐catalyzed forerunners [60, 61, 62, 63, 64]. The catalyst‐bound methyl groups in panel C are probable intermediates in the reaction mechanism, as methanol and methane are sometimes observed as products [60, 61]. In some experiments, Fe3S4 and Fe3O4 are effective as catalysts, but it cannot be excluded that these catalysts are reduced to Fe0 at some sites during the reaction with H2

Candidate Homo sapiens genes, from OCR of the figure and alias matching: PLA2G15, ACSS2, ACCS, ST13, STIP1, HOPX, FES
